PLAGL2 (PLAG1 like zinc finger 2)
Homo sapiens, TRRUST v2

Content: regulatory links found by sentence-based text mining and checked by hand

Activated targets (4):
- IGF2 (insulin like growth factor 2): PMID 11888928
- SFTPC (surfactant protein C): PMID 17618602, 18655774
- METAP2 (methionyl aminopeptidase 2): PMID 17462995
- NCF2 (neutrophil cytosolic factor 2): PMID 17462995, 20025940
